CDH4
Organism: Gallus gallus
Protein name: Cadherin-4

Receptors in cell-cell communication lists:
1. CDH2 (Cadherin-2): listed by ConnectomeDB2025; inferred from the human pair; PMID 10662782
2. CDH4 (Cadherin-4): listed by ConnectomeDB2025; PMID 1712604
3. LOC769174: listed by ConnectomeDB2025; inferred from the human pair; PMID 16461340